Clec5a (MGI:MGI:1345151)
Organism: Mus musculus
Type: Gene Ontology causal activity model

Annotated activities:
- Clec5a acts causally upstream of or within myeloid cell differentiation [PMID 24216483]
- Clec5a acts causally upstream of or within negative regulation of myeloid cell apoptotic process [PMID 19074552]